Reaction: acetyl-CoA + Reduced-flavodoxins + CO2 = Oxidized-flavodoxins + pyruvate + CoA
Not balanced or not checked.

The same reaction in each source database:
- ModelSEED: CoA + Pyruvate + Oxidized-flavodoxins = CO2 + Acetyl-CoA + H+ + Reduced-flavodoxins

Names: pyruvate:flavodoxin oxidoreductase; PYFLAVOXRE-RXN.c; pyruvate synthase
EC numbers: 1.2.7.1 (pyruvate synthase); 1.2.99.-
Source identifiers: ModelSEED rxn20639
MetaNetX MNXR192606
